MNXR160361: Delta-6 desaturase (14:0/18:3(6Z,9Z,12Z))(PC sn-2)

Reaction: Phosphatidylcholine(14:0/18:2(9Z,12Z)) + 2 NADH + 2 Ferricytochrome b5 + O2 = Phosphatidylcholine(14:0/18:3(6Z,9Z,12Z)) + 2 Ferrocytochrome b5 + 2 NAD(+) + 2 H2O
Not balanced or not checked.

The same reaction in each source database:
- BiGG PCD6DS_MYRS_GLNA_sn2_c (Delta-6 desaturase (14:0/18:3(6Z,9Z,12Z))(PC sn-2)): 2 H2O H2O + 2 Nicotinamide adenine dinucleotide + 2 Ferrocytochrome b5 + Phosphatidylcholine(14:0/18:3(6Z,9Z,12Z)) = 2 Nicotinamide adenine dinucleotide - reduced + O2 O2 + 2 Ferricytochrome b5 + Phosphatidylcholine(14:0/18:2(9Z,12Z))
